Caption: Phosphatidylglycerol (PG) is being synthesized as the intermediate metabolite in cardiolipin biosynthesis pathway. The lipid inhibits PC transfer between membranes, leading to the cancerous membrane abnormalities. PG activatess PKC, viral transcription and envelope formation, leading to the neoplasm progression and increased ratio of viral replication; PC - phosphatidylcholine, PKC – protein kinase C;
Paper: Lipid composition of the cancer cell membrane. Wojciech Szlasa, et al. J Bioenerg Biomembr. 2020;52(5):321-342. PMC7520422, F3
Pathway figure: Phosphatidylglycerol (PG) is being synthesized as the intermediate metabolite in cardiolipin biosynthesis pathway
